TGFBR1 (Homo sapiens): relations recorded in Comparative Toxicogenomics Database
Pathway Commons computed the links between genes from records about chemicals. Many just mean that two genes share a chemical or a treatment in the cited papers.

TGFBR1 changes the state of VEGFA.
TGFBR1 controls expression of HAVCR1 [PMID 34677723]; NOX4 [PMID 34677723].
TGFBR1 has its expression controlled by MIR101-1 [PMID 28726637]; TGFB1 [PMID 33617803].
TGFBR1 has its state changed by TGFB1 [PMID 8047140, 8947046, 14718519, 18469808].
TGFBR1 is affected by (-)-epigallocatechin 3-gallate [PMID 22079256]; 2,3,7,8-tetrachlorodibenzodioxine [PMID 21570461, 22298810, 31887333]; 3,3'-diindolylmethane [PMID 24466240]; AM-251 [PMID 27936102]; Arsenic [PMID 31739468]; Chitosamine [PMID 20458730]; Cinobufagin [PMID 35447139]; Copper [PMID 30911355]; Enterolactone [PMID 19167446]; FR900359 [PMID 37730182]; FREE Fe [PMID 31739468]; Glucosamine [PMID 20458730]; Glucose [PMID 21367880]; Glyphosate [PMID 31295307]; Iron [PMID 31739468]; Isoangustone A [PMID 21367880]; LY-2157299 [PMID 35122773, 35366062]; Manganese [PMID 17175027]; N-acetyl-L-cysteine [PMID 29408318]; N-benzyloxycarbonyl-L-leucyl-L-leucyl-L-leucinal [PMID 31381904]; Pentoxifylline; Resveratrol [PMID 20637737, 24145091]; Sinomenine [PMID 37436133]; acrolein [PMID 32699268]; acteoside [PMID 33522686].
TGFBR1 is affected by aflatoxin B1 [PMID 21641981]; all-trans-retinol [PMID 17225872]; alpha-pinene [PMID 32699268]; aristolochic acid A [PMID 33212167]; benzo[a]pyrene [PMID 27901495]; bisphenol A [PMID 31601247]; bleomycin A2; cadmium atom [PMID 21120746, 26187450, 29408318, 35301059]; cadmium dichloride [PMID 12160620, 29408318, 33626375]; cannabidiol [PMID 31801206]; chelator [PMID 30911355]; cisatracurium [PMID 33617803]; cisplatin [PMID 27392435]; coumestrol [PMID 19167446]; cyclosporin A [PMID 25562108, 27989131]; diazepam [PMID 19114084]; ethyl methanesulfonate [PMID 23649840]; formaldehyde [PMID 23649840]; galangin [PMID 25268046]; glycyrrhizinic acid [PMID 33522686]; ketamine [PMID 28331066]; lead(0) [PMID 28903495]; lenalidomide [PMID 15618473]; manganese(II) chloride [PMID 17175027]; methyl methanesulfonate [PMID 23649840].
TGFBR1 is affected by methylarsonous acid [PMID 20886546]; methylisothiazolinone [PMID 31629900]; methylmercury chloride [PMID 23179753]; nickel atom [PMID 24768652, 25583101]; nickel sulfate [PMID 18832182, 22714537]; obeticholic acid [PMID 27939613]; ochratoxin A [PMID 32617660, 35543154]; oxalic acid [PMID 24145091]; oxybenzone [PMID 36581016]; ozone [PMID 32699268]; paracetamol [PMID 22230336, 26690555, 33387578]; perfluorooctane-1-sulfonic acid [PMID 32790152]; perfluorooctanoic acid [PMID 32790152]; piperine; potassium chromate [PMID 22079256]; quercetin [PMID 15580028]; silver molecular entity [PMID 29703973]; sodium arsenite [PMID 22714537, 28589171, 29408318, 34032870]; sulforaphane [PMID 24466240]; sunitinib [PMID 31533062]; testosterone [PMID 33359661]; thalidomide [PMID 15618473]; tolfenamic acid [PMID 31381904]; trans-methylferulate [PMID 30543783]; trichostatin A [PMID 24935251, 26272509, 26705709].
TGFBR1 is affected by valproic acid [PMID 23179753, 24935251, 26705709]; volatile organic compound [PMID 32699268].